acoABCL
Bacillus subtilis 168, DBTBS 4.1

Genes; Synonyms; Direction; Genome position; function, COG ID and conserved groups, where given
acoA; yfjK; +; 879002..880003; COG1071C; acoA-BAC acoA-STR
acoB; yfjJ; +; 880007..881035; COG0022C; acoB-BAC
acoC; yfjI; +; 881049..882245; COG0508C; acoC-BAC acoC-STR
acoL; yfjH; +; 882266..883642; COG1249C; acoL-BAC
Operon evidence: Northern blotting (4637 bp transcript); transcriptional fusions
Reference: Ali NO, et al. (2001), Reents H, et al. (2006), BSORF
Comments: Northern blotting results in BSORF show an acoABCLR-sspH transcript, an acoR-sspH transcript, and a monocistronic sspH transcript.
Binding factor
Regulation; Location; Absolute position; Binding seq.(cis-element); Experimental evidence
AcoR; Positive; -123:-60; 878851..878914; CGAGACAAATGAATCAGTTTGAGACAAAACGAGACACACGTCTCAAACTGTCTCCAAAGTGAAG
Ali NO, et al. (2001): RG
CcpA; Negative; +459:+481; 879432..879454; AAAATGTAAGCGTTTGCTTTTTC
Miwa Y, et al. (2000): RG
SigL; Promoter; -34:+6; 878940..878979; AAAAGACTGGCACACTTCTTGCATTTATAATGGTGAACCC
Ali NO, et al. (2001): PE HM
Terminator sequence; Absolute position; Position from stop codon; Free energy [kcal/mol]
Downstream of
AAAAAGCAGGCGCATGGATATAAGGCGCCTGCTTTTTTATTGTTGAA >>>>>>>> <<<<<<<<
acoL
